Relations of Homo sapiens MIR34C in Comparative Toxicogenomics Database, through Pathway Commons
Pathway Commons computed the links between genes from records about chemicals. Many just mean that two genes share a chemical or a treatment in the cited papers.

MIR34C changes the state of AKT1 [PMID 35499148].
MIR34C controls expression of ACTA2 [PMID 35499148]; AKT1 [PMID 35499148]; CCND1 [PMID 24362009]; CDH1 [PMID 35499148]; FOSL1 [PMID 35499148]; PTEN [PMID 35499148]; SNAI2 [PMID 35499148]; TP53 [PMID 35499148]; VIM [PMID 35499148].
MIR34C is affected by (-)-citrinin [PMID 30428381]; 17beta-estradiol [PMID 22113133]; 2,3,7,8-tetrachlorodibenzodioxine [PMID 30096437]; Arsenic Trioxide [PMID 22072212]; decabromodiphenyl ether [PMID 34166751]; doxorubicin [PMID 26842497]; etoposide [PMID 29397400]; ochratoxin A [PMID 30428381]; paraquat [PMID 25314302]; quartz [PMID 35499148]; sodium arsenite [PMID 24431212, 24896083, 25625412, 32844245]; valproic acid [PMID 29154799].
MIR34C is in a complex with FOSL1.